conserved nuclear carrier Tsr2 coordinates transfer of r-protein eS26 to 90S pre-ribosome
GO-CAM causal activity model. Organism: Saccharomyces cerevisiae S288C.
Gene products: RPS26A, RPS26B, TSR2

Activities:
1. ribosome binding, enabled by TSR2 [direct assay: PMID 25144938]
   input: RPS26A [PMID 25144938]; RPS26B [PMID 25144938]
   occurs in: nucleus [PMID 25144938]
   part of: maturation of LSU-rRNA from tricistronic rRNA transcript (SSU-rRNA, 5.8S rRNA, LSU-rRNA) [PMID 25144938]

2. structural constituent of ribosome, enabled by RPS26A [author statement without traceable support: PMID 9559554]
   occurs in: 90S preribosome [PMID 25144938]
   part of: maturation of LSU-rRNA from tricistronic rRNA transcript (SSU-rRNA, 5.8S rRNA, LSU-rRNA) [PMID 25144938]

3. structural constituent of ribosome, enabled by RPS26B [author statement without traceable support: PMID 9559554]
   occurs in: 90S preribosome [PMID 25144938]
   part of: maturation of LSU-rRNA from tricistronic rRNA transcript (SSU-rRNA, 5.8S rRNA, LSU-rRNA) [PMID 25144938]